FapE (fapE, PA1952)

Organism: Pseudomonas aeruginosa PAO1
Location: Extracellular
General function: single-species biofilm formation, amyloid fibril formation